Type: natural product

Targets:
- Caspase 14 [CASP14] (inhibitor, inhibition; pIC50 5.3; human; PMID 19715320)
- cathepsin D [CTSD] (inhibitor, inhibition; pIC50 7.6; human; PMID 19715320)
- cathepsin E [CTSE] (inhibitor, inhibition, selective; pIC50 9.1; human; PMID 19715320)

Ligand: grassystatin A